MNXR133051: aldehyde dehydrogenase (NAD(+))

Reaction: NADH (MNXM10) + 7-Methoxycoumarin-4-carboxylate (MNXM166683) = 7-Methoxycoumarin-4-carboxaldehyde (MNXM166682) + NAD(+) (MNXM8) + H2O (WATER)
Not balanced or not checked.
Compounds:
- NADH (MNXM10; chebi:57945), C21H27N7O14P2, charge -2, SMILES NC(=O)C1=CN([C@@H]2O[C@H](COP(=O)([O-])OP(=O)([O-])OC[C@H]3O[C@@H](N4C=NC5=C4N=CN=C5N)[C@H](O)[C@@H]3O)[C@@H](O)[C@H]2O)C=CC1
- 7-Methoxycoumarin-4-carboxylate (MNXM166683; sabiorkM:20953)
- 7-Methoxycoumarin-4-carboxaldehyde (MNXM166682; sabiorkM:20952)
- NAD(+) (MNXM8; chebi:57540), C21H26N7O14P2, charge -1, SMILES NC(=O)C1=CC=C[N+]([C@@H]2O[C@H](COP(=O)([O-])OP(=O)([O-])OC[C@H]3O[C@@H](N4C=NC5=C4N=CN=C5N)[C@H](O)[C@@H]3O)[C@@H](O)[C@H]2O)=C1
- H2O (WATER; mnx:WATER), H2O, charge 0, SMILES [H]O[H]
EC numbers: 1.2.1.3 (aldehyde dehydrogenase (NAD(+)))

The same reaction in each source database:
- SABIO-RK 6913: NAD+ + H2O + 7-Methoxycoumarin-4-carboxaldehyde = NADH + H+ + 7-Methoxycoumarin-4-carboxylate
